# Ikbkb-Ikbkg complex
Organism: Rattus norvegicus
Source: CORUM 5.0

Subunits:
- Ikbkb
- Ikbkg